Curated chemical-gene interactions, Comparative Toxicogenomics Database
Organism: Cyprinodon variegatus

The compound deficiency results in increased expression of mRNA:
- EPO, HBB (PMID 20447699)

Interactions in context:
- Cadmium inhibits the reaction [the compound deficiency results in increased expression of EPO mRNA] (PMID 20447699)

Compound: Oxygen (MeSH D010100)
